Ntn4 (MGI:MGI:1888978)
Organism: Mus musculus
Type: Gene Ontology causal activity model

Annotated activities:
- Ntn4 has extracellular matrix structural constituent [PMID 17588941]
- Ntn4 acts causally upstream of or within regulation of branching involved in salivary gland morphogenesis by extracellular matrix-epithelial cell signaling [PMID 17588941]
- Ntn4 acts causally upstream of or within neuron remodeling [PMID 11038171]
Other statements:
- Ntn4 (located in basement membrane (part of embryo)) [PMID 18757743]
- Ntn4 (located in basement membrane (part of metanephros)) [PMID 17588941]
- Ntn4 (located in basement membrane) [PMID 11038171]
- Ntn4 (located in basement membrane) [PMID 15186747]